Ortholog: nicotinate-nucleotide adenylyltransferase
KEGG ortholog K00969
Symbol: nadD
EC: 2.7.7.18

Reactions catalysed:
  ATP + Nicotinamide D-ribonucleotide <=> Diphosphate + NAD+ (R00137)
  ATP + Nicotinate D-ribonucleotide <=> Diphosphate + Deamino-NAD+ (R03005)

Pathways:
  Nicotinate and nicotinamide metabolism (map00760)
  Metabolic pathways (map01100)
  Biosynthesis of cofactors (map01240)

Modules:
  NAD biosynthesis, aspartate => quinolinate => NAD (M00115)
  NAD biosynthesis, tryptophan => quinolinate => NAD (M00912)

Functional classification:
  Enzymes > 2. Transferases > 2.7  Transferring phosphorus-containing groups > 2.7.7  Nucleotidyltransferases > 2.7.7.18  nicotinate-nucleotide adenylyltransferase

Genes in model organisms:
  Escherichia coli K-12 MG1655: nadD
  Bacillus subtilis subsp. subtilis 168: nadD
  Mycobacterium tuberculosis H37Rv: nadD
  Pseudomonas aeruginosa PAO1: nadD
  Synechocystis sp. PCC 6803: sll1916

Cross-references:
  COG: COG1057
  GO: 0004515

References:
  Mehl RA et al. Identification of the Escherichia coli nicotinic acid mononucleotide adenylyltransferase gene. J Bacteriol 182:4372-4 (2000) doi:10.1128/JB.182.15.4372-4374.2000
